# Lysine regulon

Organism: Erwinia carotovora subsp. atroseptica SCRI1043
Source: RegPrecise 3
Regulator type: RNA regulatory element
Size: 1 genes in 1 operons
Method: comparative genomics reconstruction; positions are relative to the first gene's start codon

Regulated operons:
Operon lysC
  Element: AAGCCAGAAGAGGCG... at -306 (score 103.2)
  lysC (ECA3981): Aspartokinase (EC 2.7.2.4)

Biological process: Lysine biosynthesis
Effector: Lysine
Regulator family: RF00168
Regulog: Lysine - Enterobacteriales
